toluene degradation (BRENDA pathway; reactions matched in BKMS-react)

1. succinyl-CoA + (R)-2-benzylsuccinate = succinate + (R)-2-benzylsuccinyl-CoA
   enzyme: succinyl-CoA:(R)-benzylsuccinate CoA-transferase (EC 2.8.3.15); phenylsuccinyl-CoA transferase (EC 2.8.3.28)
   note: BbsE,BbsF; natural substrates
   ids: KEGG R05588; MetaCyc RXN-864; SABIO-RK 15391; BRENDA BR47454
2. benzylsuccinate = toluene + fumarate
   enzyme: benzylsuccinate synthase (EC 4.1.99.11)
   note: BssA,BssB,BssC; natural substrates
   ids: KEGG R05598; MetaCyc RXN-863; BRENDA BR22822
3. (R)-2-benzylsuccinyl-CoA + electron-transferring flavoprotein = (E)-2-benzylidenesuccinyl-CoA + reduced electron-transferring flavoprotein
   enzyme: (R)-benzylsuccinyl-CoA dehydrogenase (EC 1.3.8.3)
   note: BbsG; natural substrates, protein
   ids: KEGG R05584; BRENDA BR47377
Gene names in square brackets are Swiss-Prot proteins with that EC number.